Signed pathway graph from NCI-PID. Organism: Homo sapiens.

alpha4/beta1 Integrin is a complex of ITGA4, ITGB1
alpha4/beta7 Integrin is a complex of ITGB7, ITGA4

Genes (3): ITGA4, ITGB1, ITGB7

Pathway: a4b1 and a4b7 Integrin signaling